Representative signalling pathway of human TLRs in the cell membrane (TLR1/2, TLR2/6, TLR4, TLR5, and TLR10) and endosome (TLR3, TLR4, TLR7, and TLR9)
Danger of frustrated sensors: Role of Toll-like receptors and NOD-like receptors in aseptic and septic inflammations around total hip replacements. Michiaki Takagi, et al. J Orthop Translat. 2017 Jul;10:68-85. PMC5676564, F1

Representative signalling pathway of human TLRs in the cell membrane (TLR1/2, TLR2/6, TLR4, TLR5, and TLR10) and endosome (TLR3, TLR4, TLR7, and TLR9). TLRs signal through two major adaptors, MyD88 and TRIF, which bind directly or indirectly to TLRs through TIR-domain interactions. MyD88 and Mal promote the recruitment of TRAF6 (ubiquitin ligase) and several kinase complexes, such as IRAKs, TAB/TAK, IKKαβ, MAKKs, and/or PI3K/Akt. Subsequent phosphorylation and ubiquitination promote the translocation of the transcription factors CREB, AP-1, and NF-κB, which can induce transcription of certain messenger RNAs, such as TNFs, pro-IL-1β, and other inflammatory molecules. By contrast, TRIF interacts with TRAF3 and TBK1/IKKε in endosomal TLR4 signalling, and with TRAF3 in TLR3 signaling, followed by IRF3 activation. In TLR7 and TLR9 signaling, TRIF interacts with IRAKs and TRAF3, followed by IRF7 activation. Activated and phosphorylated IRF3 and IRF7 in the cytoplasm are translocated into the nucleus, which induces subsequent induction of type I IFNs , , . See for list of abbreviations.

Candidate Homo sapiens genes, from OCR of the figure and alias matching: TLR2, TLR4, TLR6, TLR10, TLR9, MYD88, MAL, TLR7, TLR3, IRAK4, IRAK2, TBK1, TAB2, TAB3, IRF3, IRF7
